Organism: Escherichia coli K-12
EC: 3.6.1.63

Reactions catalysed:
α-D-Ribose 1-methylphosphonate 5-triphosphate + Water => Hydrogen Ion + Pyrophosphate + α-D-Ribose 1-methylphosphonate 5-phosphate

Function:
Catalyzes the hydrolysis of alpha-D-ribose 1-methylphosphonate triphosphate (RPnTP) to form alpha-D-ribose 1-methylphosphonate phosphate (PRPn) and diphosphate.

Enzyme or complex: RPnTP hydrolase (phnM, UniProt P16689)